QSOX2 (Homo sapiens): relations recorded in HumanCyc
The pairs below are inferred automatically from reactions and complexes. Any citations are for those, not for the pair itself.

QSOX2 catalyses a step that precedes the step catalysed by CAT [PMID 10666617, 12872997]; EPX; GPX1 [PMID 5549561, 8204670]; GPX2 [PMID 8428933]; GPX3 [PMID 3619451, 3668526]; GPX5; GPX6; GPX7 [PMID 22157330]; GPX8; LPO; PRDX1; PRDX2; PXDN; PXDNL; TPO.
QSOX2 controls consumption of R'C(R)SH.
QSOX2 controls production of R'C(R)S-S(R)CR'; hydrogen peroxide.